Regulon: LexA regulon
Species: Enterobacter sp. 638
Database: RegPrecise 3
Biological process: SOS response
Effector: DNA damage
Regulator family: LexA
Regulator locus tag: Ent638_0247
Regulog: LexA - Enterobacteriales
Regulator type: Transcription factor
Regulation mode: repressor
Size: 27 genes in 23 operons
Method: comparative genomics reconstruction; positions are relative to the first gene's start codon

Regulated operons:
- recA-recX. Site: TACTGTATGACTATACAGTA at -92 (score 5.9). Genes: recA (Ent638_3174): Recombinase A; recX (Ent638_3173): regulatory protein RecX.
- uvrD. Site: TATTGTATAAATCAACAGTA at -68 (score 5.1). Genes: uvrD (Ent638_3979): ATP-dependent DNA helicase II.
- sulA. Site: TACTGTATATTCATACAGTA at -34 (score 6.2). Genes: sulA (Ent638_1470): Cell division inhibitor sulA.
- dinB. Site: TACTGTATACTTATCCAGTA at -37 (score 5.8). Genes: dinB (Ent638_0762): DNA polymerase IV (EC 2.7.7.7).
- lexA-dinF. Sites: GACTGTATATACTCACAGCA at -47 (score 5); AACTGTATATACACCCAGGG at -26 (score 5.2). Genes: lexA (Ent638_0247): LexA repressor; dinF (Ent638_0248): DNA-damage-inducible SOS response protein.
- ftsK. Site: TCCTGTTAATCCATACAGCA at -96 (score 5). Genes: ftsK (Ent638_1414): DNA translocase FtsK.
- ydjM. Site: TACTGTATGAATTGACAGTT at -34 (score 5.2). Genes: ydjM (Ent638_1715): membrane-bound metal-dependent hydrolase.
- recN. Sites: TACTGTATAAAAAACCAGTT at -68 (score 5.6); TACTGTATAGAAATACAGTT at -46 (score 5.8). Genes: recN (Ent638_3096): DNA repair protein RecN.
- uvrB. Site: CACTGGATTTACATCCAGTA at -95 (score 5.4). Genes: uvrB (Ent638_1271): Excinuclease ABC subunit B.
- ruvA-ruvB. Site: GGCTGGATAAACATCCAGCC at -69 (score 4.6). Genes: ruvA (Ent638_2430): Holliday junction helicase subunit A; ruvB (Ent638_2429): Holliday junction DNA helicase B.
- dinI. Site: GACTGTATAAATAAACAGTA at -39 (score 5.8). Genes: dinI (Ent638_1575): DNA damage-inducible protein.
- yebG. Site: CACTGTATATAATTACAGTG at -33 (score 5.3). Genes: yebG (Ent638_1887): SOS regulon DNA damage-inducible protein.
- ssb. Site: ACCTGTTTGAATATACAGTA at -165 (score 5.7). Genes: ssb (Ent638_0262): single-strand binding protein.
- dinG. Site: TAGTGGCTGTTTATACAGTA at -34 (score 4.8). Genes: dinG (Ent638_1289): ATP-dependent helicase DinG/Rad3.
- cho. Site: CACTGTATAGCTGAACAGTA at -33 (score 5). Genes: cho (Ent638_1703): endonuclease of nucleotide excision repair.
- Ent638_3474. Site: TGCTGTTTTTATAAACAATG at -70 (score 4.9). Genes: Ent638_3474: DNA glycosylase, G/U mismatch specific.
- dinI. Site: TGCTGTATATAAAAACAGTT at -32 (score 5.7). Genes: dinI (Ent638_1656): DNA damage-inducible protein.
- dinI. Site: CACTGTATAAATGTACAGTT at -38 (score 5.5). Genes: dinI (Ent638_2256): DNA damage-inducible protein.
- uvrA. Site: TACTGTATATTCAAACAGGT at -100 (score 5.7). Genes: uvrA (Ent638_0261): excinuclease ABC subunit A.
- polB. Site: ACCTGTATAAAATCCCAGCA at 30 (score 4.6). Genes: polB (Ent638_0607): DNA polymerase II (EC 2.7.7.7).
- umuD-umuC. Site: TACTGTATGTAAAAACAGTA at -34 (score 5.9). Genes: umuD (Ent638_2213): DNA polymerase V, subunit UmuD; umuC (Ent638_2212): DNA polymerase V, subunit UmuC.
- sbmC. Site: TAGTGTATAAATACACAGTA at -35 (score 5.3). Genes: sbmC (Ent638_2577): DNA gyrase inhibitor.
- rmuC. Site: AACTGGACGTTTATACAGCA at -63 (score 5.2). Genes: rmuC (Ent638_3961): DNA recombination protein RmuC.
